Regulated entity: TRIM38
Type: protein
Organism: Homo sapiens
Identifier: O00635
Protein name: E3 ubiquitin-protein ligase TRIM38

Curated causal relations that act on it:
- Ub:E2 (complex: E2 conjugating enzyme, Ubiquitin) up-regulates the activity of TRIM38 by ubiquitination.
  Evidence (PMID 34199813; Homo sapiens): The ubiquitination process is mediated sequentially by three classes of enzymes consisting of a Ub-activating enzyme E1, a Ub-conjugating enzyme E2, and a Ub ligase E3. Ub is first activated by E1 in an adenosine 5′-triphosphate (ATP)-dependent manner t
- TRIM38 (E3 ubiquitin-protein ligase TRIM38) destabilizes TRIM38 by polyubiquitination.
  Evidence (PMID 21306652; Homo sapiens, HEK-293 cell): Our study shows that, similar to other TRIM family members, TRIM38 is localized in the cytoplasm. TRIM38 increases ubiquitination of other cellular proteins and catalyzes self-ubiquitination. TRIM38 also promotes K63- and K48-linked ubiquitination of cellular proteins. An intact RING domain is important for the functions of TRIM38. In addition, enterovirus 71 infection induces TRIM38 degradation.